TCP1 (t-complex 1)
Signalling relations curated in SPIKE. Organism: Homo sapiens.

- Upstream: ATR regulates (effect not stated) TCP1 by phosphorylation. QIN [Mu 2007, PMID 17478428]
- Interacts with: RELA (Y2H) [PMID 14743216, 17145710]; MAP3K3 (Y2H) [PMID 14743216, 17145710]; YWHAZ [PMID 15161933]; TNFRSF1B (Y2H) [PMID 14743216, 17145710]; HSP90AB1 (Y2H) [PMID 16263121, 17145710]; TBK1 (Y2H) [PMID 14743216, 17145710]; MAP3K1 (Y2H) [PMID 14743216, 17145710]